Pathway figure: miRNA-548c: a specific signature in circulating PBMCs from dilated cardiomyopathy patients
Paper: miRNA-548c: a specific signature in circulating PBMCs from dilated cardiomyopathy patients. Manveen K Gupta, et al. J Mol Cell Cardiol. ;62:131-141. PMC3735826, Figure 5
Text mining of the figure suggests these Homo sapiens genes: SMAD2, PRKCE, NR3C2, RS1, HDAC2, FOS, VEGFA, VHL, PTEN, EGLN3, BIRC5

Caption: Top network associated with 15 predicated targets of miRNA-548 is shown. Many of the molecules represented in the network are critical molecules in stress signaling indicating that the predicted targets may show a reflection of ongoing pathology in specific tissues.
